Pathway figure: An Insight into Anti-Inflammatory Activities and Inflammation Related Diseases of Anthocyanins: A Review of Both In Vivo and In Vitro Investigations
Paper: An Insight into Anti-Inflammatory Activities and Inflammation Related Diseases of Anthocyanins: A Review of Both In Vivo and In Vitro Investigations. Zilong Ma, et al. Int J Mol Sci. 2021 Oct;22(20):11076. PMC8540239, F3
Possible Homo sapiens genes, matched automatically to the figure's text: LBP, TIRAP, TOLLIP, TRAF6, MKKS, CD14

Caption: Anthocyanins inhibit TLR4 protein expression and MAPKs signaling pathway. The structure of TLR4 is divided into three domains: extracellular domain, transmembrane domain, and intracellular domain. Extracellular LPS binds to CD14, and since CD14 does not have a transmembrane domain, it binds to the extracellular domain of TLR4 to a transmembrane-mediated endotoxin. When the signal was transferred into the cell, the MyD88 adaptor protein and toll–irak complex began to be recruited. The intracellular TIR region of TLR4 binds to the carboxyl end of MyD88, and the amino terminal of MyD88 binds to IRAK again to activate IRAK (IRAK-M, as a negative regulator, can inhibit the phosphorylation of IRAK and interrupt signal transduction). Activated IRAK reactivates TRAF-6 and further activates the NF-κB, MAPKs, and PI3K-Akt signaling pathways, promoting the secretion of NO and inflammatory factors (Ding et al., 2018; Monica et al., 2016).
